Reaction: (15S)-hydroperoxy-(5Z,8Z,11Z,13E)-eicosatetraenoate (MNXM730447) = 15(R)-hydroperoxy-EPE (MNXM734571)
Not balanced or not checked.

The same reaction in each source database:
- BiGG: 15-Hydroperoxyeicosatetraenoic acid = 2 H+ + 15(R)-hydroperoxy-EPE
- VMH: 2 h + 15(R)-hydroperoxy-EPE => 15(S)-HPETE(1-)

Names: HMR 2558

Source identifiers: BiGG HMR_2558, VMH HMR_2558
MetaNetX MNXR158538
